Curated chemical-gene interactions, Comparative Toxicogenomics Database
Organism: Sus scrofa

The compound results in decreased expression of protein:
- AKT1 (PMID 12760830)

Compound: sodium bichromate (MeSH C016104)
